Heteroglycans (cpd27248) in ModelSEED biochemistry

Synonyms: heteroglycan

MetaCyc Heteroglycans

Consumed in:
- GDP-mannose + Heteroglycans <=> GDP + 2-Alpha-Mannosyl-Heteroglycans (rxn17603, EC 2.4.1.48)
- GDP-mannose + Heteroglycans <=> GDP + 3-Alpha-Mannosyl-Heteroglycans (rxn24550, EC 2.4.1.48)
- GDP-mannose + Heteroglycans <=> GDP (rxn41847, EC 2.4.1.48)